Pathway: glycine biosynthesis
Organism: Chlamydia pneumoniae (Chlamydophila pneumoniae)

Class: Amino-acid biosynthesis

Sub-pathway: glycine from L-serine
Step 1 of 1: Serine hydroxymethyltransferase, gene glyA (CPn_0521), UniProt Q9Z831, EC 2.1.2.1
  (6R)-5,10-methylene-5,6,7,8-tetrahydrofolate + glycine + H2O = (6S)-5,6,7,8-tetrahydrofolate + L-serine [RHEA:15481]
  Cofactors: pyridoxal 5'-phosphate
  Location: Cytoplasm
  Function: Catalyzes the reversible interconversion of serine and glycine with tetrahydrofolate (THF) serving as the one-carbon carrier. This reaction serves as the major source of one-carbon groups required for the biosynthesis of purines, thymidylate, methionine, and other important biomolecules. Also exhibits THF-independent aldolase activity toward beta-hydroxyamino acids, producing glycine and aldehydes, via a retro-aldol mechanism.
  Evidence for the pathway: by sequence model
